OptFlux repository model iAP358: Riboflavin metabolism
Organism: an organism that the file does not name
7 reactions.

- 3 H2O + GTP -> diphosphate + 2,5-diamino-6-hydroxy-4-(5-phosphoribosylamino)pyrimidine + formate in the cytoplasm. ribA, no gene assigned.
- H2O + 2,5-diamino-6-hydroxy-4-(5-phosphoribosylamino)pyrimidine -> 5-amino-6-(5-phosphoribosylamino)uracil + NH3 in the cytoplasm. ribG, no gene assigned.
- 5-amino-6-(5-phosphoribosylamino)uracil + H(+) + NADPH -> 5-amino-6-(5-phosphoribitylamino)uracil + NADP(+) in the cytoplasm. ribG, no gene assigned.
- 5-amino-6-(5-phosphoribitylamino)uracil + 4-(1-D-ribitylamino)-5-amino-2,6-dihydroxypyrimidine -> 2 6,7-dimethyl-8-(1-D-ribityl)lumazine + phosphate in the cytoplasm. ribB, no gene assigned.
- 2 6,7-dimethyl-8-(1-D-ribityl)lumazine -> riboflavin + 4-(1-D-ribitylamino)-5-amino-2,6-dihydroxypyrimidine in the cytoplasm. ribH, no gene assigned.
- ATP + riboflavin -> ADP + FMN in the cytoplasm. ribC, no gene assigned.
- ATP + FMN -> FAD + diphosphate in the cytoplasm. ribC, no gene assigned.